Ortholog: insulin-like growth factor 2 mRNA-binding protein 2
KEGG ortholog K17392
Symbol: IGF2BP2

[Diseases]
- Type 2 diabetes mellitus (H00409)

[Functional classification]
- KEGG Orthology (KO) > Brite Hierarchies > Protein families: signaling and cellular processes > Domain-containing proteins not elsewhere classified
- Domain-containing proteins not elsewhere classified > Other domain-containing proteins > RRM domain-containing proteins

[Genes in model organisms]
- Homo sapiens (human): IGF2BP2
- Mus musculus (house mouse): Igf2bp2
- Rattus norvegicus (rat): Igf2bp2
- Danio rerio (zebrafish): igf2bp2a

[Cross-references]
- GO: 0003730 0048027

[References]
- Nielsen J et al. A family of insulin-like growth factor II mRNA-binding proteins represses translation in late development. Mol Cell Biol 19:1262-70 (1999) PMID:9891060
- Christiansen J et al. IGF2 mRNA-binding protein 2: biological function and putative role in type 2 diabetes. J Mol Endocrinol 43:187-95 (2009) doi:10.1677/JME-09-0016
